MYBPC3 (myosin binding protein C, cardiac)
Signalling relations curated in SPIKE. Organism: Homo sapiens.

- Interacts with: TRIM63 (Y2H) [PMID 18157088]; SMURF2 (Y2H) [PMID 18157088]; MYBPC3 (Y2H) [PMID 18201573]; MYBPC3 (Y2H) [PMID 18201573]